Sox11: innate immunity interactions
Curated in InnateDB. Organism: Mus musculus.

- Dnajc2 interacts with Sox11 (physical association; Sox11 dna). chromatin immunoprecipitation assay, embryonic stem cell, embryo, PMID 25361733